# dibenzofuran dioxygenase subunit beta
KEGG ortholog K14600
Symbol: dbfA2
EC: 1.14.12.-

## Reactions catalysed
  Fluorene + Oxygen + NADH + H+ <=> Fluoren-9-ol + NAD+ + H2O (R05422)
  Dibenzofuran + Oxygen + NADH + H+ <=> 2,2',3-Trihydroxybiphenyl + NAD+ (R05434)
  Dibenzo-p-dioxin + Oxygen + NADH + H+ <=> 2,2',3-Trihydroxydiphenylether + NAD+ (R05439)
  Fluoren-9-one + Oxygen + H+ + NADH <=> 1-Hydro-1,1a-dihydroxy-9-fluorenone + NAD+ (R07799)

## Pathways
  Dioxin degradation (map00621)
  Polycyclic aromatic hydrocarbon degradation (map00624)
  Metabolic pathways (map01100)
  Microbial metabolism in diverse environments (map01120)
  Degradation of aromatic compounds (map01220)

## Cross-references
  GO: 0018610

## References
  Iida T et al. Isolation and characterization of a gene cluster for dibenzofuran degradation in a new dibenzofuran-utilizing bacterium, Paenibacillus sp. strain YK5. Arch Microbiol 184:305-15 (2006) doi:10.1007/s00203-005-0045-9
